Causal activity model. Organism: Saccharomyces cerevisiae S288C.

1. protein-disulfide reductase activity, enabled by YBP1 [PMID 28628095]
   input: HYR1 [PMID 28628095]; YAP1 [PMID 28628095]
   part of: protein oxidation (input HYR1; input YAP1) [PMID 28628095]

2. DNA-binding transcription factor binding, enabled by YBP1 [PMID 28628095]
   part of: protein-containing complex assembly (input HYR1; input YAP1; input YBP1) [PMID 28628095]

Gene products: HYR1, YAP1, YBP1

Model: Ybp1 activates formation of Orp1–S–S–Yap1